One subsystem of Casini2022 - genome scale metabolic model (iMTD22IC) of Methanothermobacter thermautotrophicus Delta H (BioModels MODEL2211290001), a genome-scale metabolic model of Methanothermobacter thermautotrophicus str. Delta H: 1 reaction and 1 gene.

1. UbiC: Chorismate pyruvate lyase, EC 4.1.3.40
   Chorismate → Pyruvate + 4-Hydroxybenzoate, HB, 4-hydroxybenzoic acid, pABA  (cytosol)
   Genes: ISG35_07825
   KEGG R01302

Subsystem: Methanogenesis: Methanopterin (precursor)